# Optic Atrophy, Autosomal Dominant
Organism: Homo sapiens
Source: DisGeNet, disease

Members (2):
- DNM1L, OPA1